Kinetic measurements of one enzymatic reaction
Sus scrofa: 3-hydroxypropionate dehydrogenase (EC 1.1.1.59).
  - forward direction; rate law Michaelis-Menten; pH 9; concentration(NAD+) 1e-05 to 0.001 M, concentration(3-Hydroxypropanoate) 0.093 M, Vmax 0.008 mol s^-1 g^-1, Km(NAD+) 0.00034 M
  - forward direction; rate law Michaelis-Menten; pH 9; Km(3-Hydroxypropanoate) 0.02 M, concentration(NAD+) 0.001 M, Vmax 0.008 mol s^-1 g^-1, concentration(3-Hydroxypropanoate) 0.001 to 1.5 M

Reaction: NAD+ + 3-Hydroxypropanoate <-> NADH + H+ + 3-Oxopropanoate (SABIO-RK)